Organism: Homo sapiens
Source: Lambert2018, tfcat annot

Members (13):
- AATF, ATOH7, BARX1, EED, EZH1, ID4, PCGF2, PER2, PLAGL2, SIRT3, STRN, TP63, VHLL

Category: TF Gene Candidate;Transactivation